Chromium
Mugil cephalus, Comparative Toxicogenomics Database, MeSH D002857

Interactions in context:
- [Zinc co-treated with Copper co-treated with Lead co-treated with Chromium co-treated with Polychlorinated Biphenyls co-treated with DDT] results in increased activity of CAT protein (PMID 15642630)
- [Zinc co-treated with Copper co-treated with Lead co-treated with Chromium co-treated with Polychlorinated Biphenyls co-treated with DDT] results in increased activity of SOD1 protein (PMID 15642630)
- [Zinc co-treated with Copper co-treated with Lead co-treated with Chromium co-treated with Polychlorinated Biphenyls co-treated with DDT] results in increased activity of SOD2 protein (PMID 15642630)
